Starch and Sucrose Metabolism in Homo sapiens
Subsystem of iAT_PLT_636, a genome-scale metabolic model of Homo sapiens. It holds 6 reactions and 9 genes.

1. 1,4-alpha-glucan branching enzyme (glygn1 -> glygn2) (GLBRAN)
   Glycogen, structure 1 (glycogenin-11[1,4-Glc]) → Glycogen, structure 2 (glycogenin-1,6-{7[1,4-Glc], 4[1,4-Glc]})  (cytosol)
   Genes: GBE1

2. Glycogen phosphorylase (glygn2 -> dxtrn) (GLPASE1)
   Glycogen, structure 2 (glycogenin-1,6-{7[1,4-Glc], 4[1,4-Glc]}) + 3 Phosphate → Phosphorylase-limit dextrin (glycogenin-1,6{4[1,4-Glc], 4[1,4-Glc]}) + 3 D-Glucose 1-phosphate  (cytosol)
   Genes: PYGB or PYGL or PYGM

3. Glycogen debranching enzyme (GLDBRAN)
   Phosphorylase-limit dextrin (glycogenin-1,6{4[1,4-Glc], 4[1,4-Glc]}) + H2O → D-Glucose + Glycogen, structure 3 (glycogenin-7[1,4-Glc])  (cytosol)
   Genes: AGL

4. Glycogen phosphorylase (amyls -> glc-D) (GLPASE2)
   Glycogen, structure 3 (glycogenin-7[1,4-Glc]) + 7 H2O → Tyr-194 of apo-glycogenin protein (primer for glycogen synthesis) + 7 D-Glucose  (cytosol)
   Genes: PYGB or PYGL or PYGM

5. Glycogenin self-glucosylation (GGNG)
   Tyr-194 of apo-glycogenin protein (primer for glycogen synthesis) + 8 UDPglucose → Primed glycogenin (glycogenin-8[1,4-Glc]) + 8 H+ + 8 UDP  (cytosol)
   Genes: GYG1 and GYG2 and GYS1 and GYS2

6. Glycogen synthase (ggn -> glygn1) (GLGNS1)
   Primed glycogenin (glycogenin-8[1,4-Glc]) + 3 UDPglucose → Glycogen, structure 1 (glycogenin-11[1,4-Glc]) + 3 H+ + 3 UDP  (cytosol)
   Genes: GYG1 and GYG2 and GYS1 and GYS2